PCM1 (Saccharomyces cerevisiae): relations recorded in KEGG
Pathway Commons derived these pairs by rule from the database's reactions. Any PMIDs belong to those reactions, and may not test the pair.

PCM1 controls consumption of N-acetyl-D-glucosamine 6-phosphate [PMID 12174217]; N-acetyl-alpha-D-glucosamine 1-phosphate.
PCM1 controls production of N-acetyl-D-glucosamine 6-phosphate; N-acetyl-alpha-D-glucosamine 1-phosphate.